Caption: Chemical structures of key therapeutic modulators and the LPO pathway. The figure displays the central regulatory and therapeutic molecules involved in the copper-iron-ferroptosis nexus. Top panel: deferoxamine (DFO), deferiprone (DFP), and SK4, high-affinity iron chelators used to sequester Fe2+ and inhibit Fenton-driven initiation; diacetylbis(N4-methylthiosemicarbazonato)copper(II) (CuII(atsm)), a copper-based complex with potent anti-ferroptotic activity; Cuprizone, a copper chelator utilized in experimental models of demyelination to induce metal-homeostasis disruption, and elesclomol, a novel copper transporter that binds extracellular Cu(II) and releases Cu(I) into the cell; GSH, an essential endogenous antioxidant, and MMP+, an apoptotic inducer and neurotoxin. Bottom panel: mechanism of LPO and lipid priming. The radical chain reaction is illustrated through four stages of a substrate-specific process: (1) Priming: the enzymatic activation of polyunsaturated fatty acids (PUFAs), specifically arachidonic acid (LH), for membrane incorporation via the ACSL4-LPCAT3 axis, which generates the required PUFA-PE context; (2) Initiation: the formation of the carbon-centered lipid radical (L•) via iron-catalyzed hydroxyl radical (•OH) initiation; (3) Oxygenation: the generation of the lipid peroxyl radical (LOO•); and (4) Propagation: the primary toxic product, LOOH, is formed as LOO• reacts with adjacent PUFA-PEs in a self-amplifying cycle. The “vicious cycle” concludes in membrane rupture when these specific phospholipid substrates are exhausted or their repair mechanisms fail
Paper: Ferroptosis and Cuproptosis in Cancer and Neurodegeneration: A Comprehensive Review of Modulation by Iron and Copper Chelators and Related Agents. Iogann Tolbatov, et al. Biomolecules. 2026 Mar;16(3). PMC13024704, F2
Pathway figure: Chemical structures of key therapeutic modulators and the LPO pathway
